TBC1D9 (TBC1 domain family, member 9 (with GRAM domain))
Signalling relations curated in SPIKE. Organism: Homo sapiens.

- Interacts with: BAP1 (Y2H) [PMID 17088979]; SIL1 (IP) [PMID 17353931]